Reaction: 4 FMNH2 + 16 ATP + N2 + 16 H2O = H2 + 4 FMN + 6 H(+) + 16 ADP + 2 NH4(+) + 16 phosphate
Mass and charge balanced.
Compounds:
- FMNH2 (MNXM1107623; chebi:57618), C17H21N4O9P, charge -2, SMILES CC1=C(C)C=C2C(=C1)NC1=C(NC(=O)NC1=O)N2C[C@H](O)[C@H](O)[C@H](O)COP(=O)([O-])[O-]
- ATP (MNXM3; chebi:30616), C10H12N5O13P3, charge -4, SMILES NC1=NC=NC2=C1N=CN2[C@@H]1O[C@H](COP(=O)([O-])OP(=O)([O-])OP(=O)([O-])[O-])[C@@H](O)[C@H]1O
- N2 (MNXM51036; chebi:17997), N2, charge 0, SMILES N#N
- H2O (WATER; mnx:WATER), H2O, charge 0, SMILES [H]O[H]
- H2 (MNXM1108018; chebi:18276), H2, charge 0, SMILES [H][H]
- FMN (MNXM1364147; chebi:17621), C17H21N4O9P, charge 0, SMILES CC1=C(C)C=C2C(=C1)N=C1C(=O)NC(=O)N=C1N2C[C@H](O)[C@H](O)[C@H](O)COP(=O)(O)O
- H(+) (MNXM1; mnx:PROTON), H, charge 1, SMILES [H+]
- ADP (MNXM40333; chebi:456216), C10H12N5O10P2, charge -3, SMILES NC1=NC=NC2=C1N=CN2[C@@H]1O[C@H](COP(=O)([O-])OP(=O)([O-])[O-])[C@@H](O)[C@H]1O
- NH4(+) (MNXM729302; chebi:28938), H4N, charge 1, SMILES [H][N+]([H])([H])[H]
- phosphate (MNXM9; chebi:43474), HO4P, charge -2, SMILES [H]OP(=O)([O-])[O-]

The same reaction in each source database:
- MetaCyc: 4 a reduced flavodoxin + N2 + 16 ATP + 16 H2O => 4 an oxidized flavodoxin + 2 ammonium + H2 + 16 ADP + 16 phosphate + 14 H+

Names: nitrogenase (flavodoxin)
EC numbers: 1.19.6.1 (nitrogenase (flavodoxin))
Source identifiers: MetaCyc NITROGENASE-FLAVODOXIN-RXN
MetaNetX MNXR192176
